# DNA sulfur modification protein DndB
KEGG ortholog K19169
Symbol: dndB

Functional classification:
* KEGG Orthology (KO) > Brite Hierarchies > Protein families: signaling and cellular processes > Prokaryotic defense system
* Prokaryotic defense system > DNA phosphothiolation system > Sulfur modification proteins

References:
* Xu T et al. DNA phosphorothioation in Streptomyces lividans: mutational analysis of the dnd locus. BMC Microbiol 9:41 (2009) doi:10.1186/1471-2180-9-41
